Organism: Homo sapiens

Ligands in cell-cell communication lists:
1. [this receptor] (Protocadherin alpha-3): listed by CellChatDB v2; PCDH signalling; cell-cell contact; PMID 35253643, 32694982

Receptor: PCDHA3
Protein name: Protocadherin alpha-3